Rffl (MGI:MGI:1914588)
GO-CAM causal activity model. Organism: Mus musculus.

Annotated activities:
- Rffl acts causally upstream of or within intracellular protein transport [direct assay: PMID 15229288]
Other statements:
- Rffl (located in cytoplasmic vesicle) [direct assay: PMID 15229288]